Depiction of the organization of the major steroid biosynthetic pathways in the adrenal cortex
The Pathogenesis of Polycystic Ovary Syndrome (PCOS): The Hypothesis of PCOS as Functional Ovarian Hyperandrogenism Revisited. Robert L. Rosenfield, et al. Endocr Rev. 2016 Oct;37(5):467-520. PMC5045492, F2

Depiction of the organization of the major steroid biosynthetic pathways in the adrenal cortex. The top row shows the pathway to aldosterone; the middle row shows the zona fasciculata pathway to cortisol; the lowest, darkly shaded row shows the zona reticularis steps to 17-ketosteroids that are not expressed in the other adrenal zones. Note similarities between the biosynthetic capacities of the zona reticularis and that of ovarian theca cells. Dotted pathways are minor. The zona reticularis is notable for its low 3βHSD2 activity (denoted by small arrow) and unique expression of cytochrome b5, a cofactor which enhances the 17,20-lyase activity of P450c17. Sulfotransferase 2A1 is uniquely expressed in the zona reticularis and rapidly converts DHEA to DHEAS. Compound S (Cpd S), 11-deoxycortisol. Corticosterone and 18-hydroxycorticosterone, the successive intermediates between deoxycorticosterone (DOC) and aldosterone, are not shown. The steroidogenic enzymes are italicized. The clinically relevant electron transfer enzymes also shown are POR and type 1 3′-phosphoadensosine-5′-phosphosulfate synthase (PAPSS). Formation of androstenedione from 17OHP and Cpd S does not seem attributable to CYP450c17. Modified with permission from Rosenfield, Identifying children at risk of polycystic ovary syndrome. J Clin Endocrinol Metab. 2007;92:787–796 ().

Possible Homo sapiens genes, matched automatically to the figure's text: STAR, POR, CPD, CYB5A, SULT2A1
